FGFR1
Organism: Homo sapiens
Protein name: Fibroblast growth factor receptor 1

Ligands in cell-cell communication lists:
1. FGF1 (Fibroblast growth factor 1): listed by Baccin 2019 (via LIANA), CellCall (via LIANA), CellChatDB (via LIANA), CellChatDB v2, CellPhoneDB (via LIANA), CellPhoneDB v5, CellTalkDB, Cellinker (via LIANA), ConnectomeDB2025, EMBRACE (via LIANA), HPMR (via LIANA), ICELLNET v2, LIANA consensus, LRdb, NicheNet v1, NicheNet v2, OmniPath ligrecextra, Pavlicev 2017, Qiao 2014, Ramilowski 2015, Raredon 2019, connectomeDB2020, iTALK; FGF signalling; secreted signaling; Signaling by Fibroblast growth factor; ligand-receptor; Growth factor: FGF family; secreted ligand; literature supported; stimulation; growth factor; FGF; PMID 4393358, 25772309, 16597617, 8663044, 8756477, 11032250, 10336501, 22442730, 24509440, 1722683, 10830168, 25241761, 1709094, 23597563, 11714710, 22955284, 9624181, 10748122, 28769084, 14613973, 21071413, 1383494, 18441324, 11030354, 1309595, 22244757, 8576175, 16189514, 22057274, 18261743, 33961781, 8692946, 23331499, 8321198, 18940940, 7730326, 1697263
2. FGF2 (Fibroblast growth factor 2): listed by Baccin 2019 (via LIANA), CellCall (via LIANA), CellChatDB (via LIANA), CellChatDB v2, CellPhoneDB (via LIANA), CellPhoneDB v5, CellTalkDB, Cellinker (via LIANA), ConnectomeDB2025, EMBRACE (via LIANA), ICELLNET v2, LIANA consensus, LRdb, NicheNet v1, NicheNet v2, OmniPath ligrecextra, Pavlicev 2017, Qiao 2014, Ramilowski 2015, Raredon 2019, connectomeDB2020, iTALK; FGF signalling; secreted signaling; Signaling by Fibroblast growth factor; ligand-receptor; Growth factor: FGF family; secreted ligand; literature supported; stimulation; growth factor; FGF; PMID 4393358, 25772309, 16597617, 10950949, 11030354, 21914781, 24509440, 1722683, 26267536, 19696444, 1709094, 23597563, 8609172, 10574979, 14613973, 19627396, 10748122, 16829530, 17086194, 14505356, 9174056, 10490103, 23597562, 7520751, 15096041, 8692946, 7730326, 8868466, 1697263, 11786412, 17145710
3. FGF18 (Fibroblast growth factor 18): listed by Baccin 2019 (via LIANA), CellCall (via LIANA), CellChatDB (via LIANA), CellChatDB v2, CellPhoneDB (via LIANA), CellTalkDB, Cellinker (via LIANA), ConnectomeDB2025, EMBRACE (via LIANA), ICELLNET v2, LIANA consensus, LRdb, NicheNet v1, NicheNet v2, OmniPath ligrecextra, Pavlicev 2017, Qiao 2014, Ramilowski 2015, Raredon 2019, connectomeDB2020, iTALK; FGF signalling; secreted signaling; Growth factor: FGF family; secreted ligand; literature supported; stimulation; growth factor; FGF; PMID 4393358, 25772309, 16597617, 10751172
4. FGF5 (Fibroblast growth factor 5): listed by Baccin 2019 (via LIANA), CellCall (via LIANA), CellChatDB (via LIANA), CellChatDB v2, CellPhoneDB (via LIANA), CellPhoneDB v5, CellTalkDB, Cellinker (via LIANA), ConnectomeDB2025, EMBRACE (via LIANA), ICELLNET v2, LIANA consensus, LRdb, NicheNet v1, NicheNet v2, OmniPath ligrecextra, Pavlicev 2017, Qiao 2014, Ramilowski 2015, connectomeDB2020, iTALK; FGF signalling; secreted signaling; Signaling by Fibroblast growth factor; ligand-receptor; Growth factor: FGF family; secreted ligand; literature supported; stimulation; growth factor; PMID 4393358, 27458533, 25772309, 16597617, 8386828, 8663044
5. FGF19 (Fibroblast growth factor 19): listed by Baccin 2019 (via LIANA), CellCall (via LIANA), CellChatDB (via LIANA), CellChatDB v2, CellPhoneDB (via LIANA), CellTalkDB, Cellinker (via LIANA), ConnectomeDB2025, EMBRACE (via LIANA), ICELLNET v2, LIANA consensus, LRdb, NicheNet v1, NicheNet v2, OmniPath ligrecextra, Pavlicev 2017, Qiao 2014, Ramilowski 2015, connectomeDB2020, iTALK; FGF signalling; secreted signaling; Growth factor: FGF family; secreted ligand; literature supported; stimulation; growth factor; PMID 4393358, 25772309, 16597617, 22442730
6. FGF6 (Fibroblast growth factor 6): listed by Baccin 2019 (via LIANA), CellCall (via LIANA), CellChatDB (via LIANA), CellChatDB v2, CellPhoneDB (via LIANA), CellPhoneDB v5, CellTalkDB, Cellinker (via LIANA), ConnectomeDB2025, EMBRACE (via LIANA), ICELLNET v2, LIANA consensus, LRdb, NicheNet v1, NicheNet v2, OmniPath ligrecextra, Pavlicev 2017, Ramilowski 2015, connectomeDB2020, iTALK; FGF signalling; secreted signaling; Signaling by Fibroblast growth factor; ligand-receptor; Growth factor: FGF family; secreted ligand; literature supported; growth factor; PMID 4393358, 27458533, 25772309, 16597617, 8663044
7. FGF17 (Fibroblast growth factor 17): listed by Baccin 2019 (via LIANA), CellCall (via LIANA), CellChatDB (via LIANA), CellChatDB v2, CellPhoneDB (via LIANA), CellTalkDB, Cellinker (via LIANA), ConnectomeDB2025, EMBRACE (via LIANA), ICELLNET v2, LIANA consensus, LRdb, NicheNet v1, NicheNet v2, OmniPath ligrecextra, Pavlicev 2017, Ramilowski 2015, connectomeDB2020, iTALK; FGF signalling; secreted signaling; Growth factor: FGF family; secreted ligand; literature supported; stimulation; growth factor; PMID 4393358, 25772309, 16597617, 10751172, 10381577
8. FGF23 (Fibroblast growth factor 23): listed by Baccin 2019 (via LIANA), CellCall (via LIANA), CellChatDB (via LIANA), CellChatDB v2, CellPhoneDB (via LIANA), CellTalkDB, Cellinker (via LIANA), ConnectomeDB2025, EMBRACE (via LIANA), ICELLNET v2, LIANA consensus, LRdb, NicheNet v1, NicheNet v2, OmniPath ligrecextra, Qiao 2014, Ramilowski 2015, connectomeDB2020, iTALK; FGF signalling; secreted signaling; Growth factor: FGF family; secreted ligand; literature supported; stimulation; growth factor; PMID 4393358, 25772309, 16597617, 16081635, 27879395, 22393163, 37286607, 19966287, 29342138
9. FGF3 (Fibroblast growth factor 3): listed by Baccin 2019 (via LIANA), CellCall (via LIANA), CellChatDB (via LIANA), CellChatDB v2, CellPhoneDB (via LIANA), CellTalkDB, Cellinker (via LIANA), ConnectomeDB2025, EMBRACE (via LIANA), ICELLNET v2, LIANA consensus, LRdb, NicheNet v1, NicheNet v2, OmniPath ligrecextra, Pavlicev 2017, Ramilowski 2015, connectomeDB2020, iTALK; FGF signalling; secreted signaling; Growth factor: FGF family; secreted ligand; inferred from the human pair; literature supported; growth factor; PMID 4393358, 25772309, 16597617, 7592624, 8663044
10. FGF4 (Fibroblast growth factor 4): listed by Baccin 2019 (via LIANA), CellCall (via LIANA), CellChatDB (via LIANA), CellChatDB v2, CellPhoneDB (via LIANA), CellPhoneDB v5, CellTalkDB, Cellinker (via LIANA), ConnectomeDB2025, ICELLNET v2, LIANA consensus, LRdb, NicheNet v1, NicheNet v2, OmniPath ligrecextra, Pavlicev 2017, Ramilowski 2015, connectomeDB2020, iTALK; FGF signalling; secreted signaling; Signaling by Fibroblast growth factor; ligand-receptor; Growth factor: FGF family; secreted ligand; literature supported; growth factor; PMID 4393358, 27458533, 25772309, 16597617, 11486033, 10748122, 14613973
11. FGF9 (Fibroblast growth factor 9): listed by Baccin 2019 (via LIANA), CellCall (via LIANA), CellChatDB (via LIANA), CellChatDB v2, CellPhoneDB (via LIANA), CellTalkDB, Cellinker (via LIANA), ConnectomeDB2025, EMBRACE (via LIANA), ICELLNET v2, LIANA consensus, LRdb, NicheNet v1, NicheNet v2, OmniPath ligrecextra, Pavlicev 2017, Ramilowski 2015, connectomeDB2020, iTALK; FGF signalling; secreted signaling; Growth factor: FGF family; secreted ligand; literature supported; growth factor; PMID 4393358, 25772309, 16597617, 10574949, 8663044, 14613973, 28757146
12. FGF10 (Fibroblast growth factor 10): listed by CellCall (via LIANA), CellChatDB (via LIANA), CellChatDB v2, CellPhoneDB (via LIANA), CellTalkDB, Cellinker (via LIANA), ConnectomeDB2025, EMBRACE (via LIANA), ICELLNET v2, LIANA consensus, LRdb, NicheNet v1, NicheNet v2, OmniPath ligrecextra, Pavlicev 2017, Ramilowski 2015, connectomeDB2020, iTALK; FGF signalling; secreted signaling; Growth factor: FGF family; secreted ligand; putative; growth factor; PMID 4393358, 25772309, 16597617, 30809251
13. FGF8 (Fibroblast growth factor 8): listed by Baccin 2019 (via LIANA), CellCall (via LIANA), CellChatDB (via LIANA), CellChatDB v2, CellPhoneDB (via LIANA), CellTalkDB, Cellinker (via LIANA), ConnectomeDB2025, EMBRACE (via LIANA), ICELLNET v2, LIANA consensus, LRdb, NicheNet v1, NicheNet v2, OmniPath ligrecextra, Ramilowski 2015, connectomeDB2020, iTALK; FGF signalling; secreted signaling; Growth factor: FGF family; secreted ligand; literature supported; growth factor; PMID 4393358, 25772309, 16597617, 8290257, 10574949, 22244757
14. NCAM1 (Neural cell adhesion molecule 1): listed by Baccin 2019 (via LIANA), CellChatDB (via LIANA), CellChatDB v2, CellPhoneDB (via LIANA), CellPhoneDB v5, CellTalkDB, Cellinker (via LIANA), ConnectomeDB2025, EMBRACE (via LIANA), ICELLNET v2, LIANA consensus, LRdb, NicheNet v1, NicheNet v2, OmniPath ligrecextra, Ramilowski 2015, connectomeDB2020, iTALK; NCAM signalling; cell-cell contact; Signaling by Fibroblast growth factor; ligand-receptor; Growth factor: FGF family; plasma membrane ligand; literature supported; predicted; stimulation; PMID 12791257, 18593816, 12121226
15. FGF7 (Fibroblast growth factor 7): listed by Baccin 2019 (via LIANA), CellCall (via LIANA), CellChatDB (via LIANA), CellChatDB v2, CellPhoneDB (via LIANA), CellTalkDB, Cellinker (via LIANA), ConnectomeDB2025, EMBRACE (via LIANA), LIANA consensus, LRdb, NicheNet v1, NicheNet v2, OmniPath ligrecextra, Ramilowski 2015, connectomeDB2020, iTALK; FGF signalling; secreted signaling; secreted ligand; literature supported; predicted; growth factor; PMID 4393358, 16597617, 8663044, 25772309
16. FGF16 (Fibroblast growth factor 16): listed by CellCall (via LIANA), CellChatDB (via LIANA), CellChatDB v2, CellTalkDB, Cellinker (via LIANA), ConnectomeDB2025, EMBRACE (via LIANA), ICELLNET v2, LIANA consensus, LRdb, NicheNet v1, NicheNet v2, OmniPath ligrecextra, Pavlicev 2017, Ramilowski 2015, iTALK; FGF signalling; secreted signaling; Growth factor: FGF family; putative; stimulation; growth factor; PMID 4393358, 25772309, 16597617
17. FGF20 (Fibroblast growth factor 20): listed by CellCall (via LIANA), CellChatDB (via LIANA), CellChatDB v2, CellTalkDB, Cellinker (via LIANA), ConnectomeDB2025, ICELLNET v2, LIANA consensus, LRdb, NicheNet v1, NicheNet v2, OmniPath ligrecextra, connectomeDB2020; FGF signalling; secreted signaling; Growth factor: FGF family; secreted ligand; predicted; stimulation; PMID 4393358, 25772309, 16597617, 15621532, 31276493
18. FGF21 (Fibroblast growth factor 21): listed by CellCall (via LIANA), CellChatDB (via LIANA), CellChatDB v2, CellTalkDB, Cellinker (via LIANA), ConnectomeDB2025, ICELLNET v2, LIANA consensus, LRdb, NicheNet v1, NicheNet v2, OmniPath ligrecextra; FGF signalling; secreted signaling; Growth factor: FGF family; predicted; stimulation; PMID 4393358, 25772309, 16597617, 22442730
19. FGF11 (Fibroblast growth factor 11): listed by CellTalkDB, EMBRACE (via LIANA), LIANA consensus, LRdb, NicheNet v1, NicheNet v2, OmniPath ligrecextra, Pavlicev 2017, Ramilowski 2015, iTALK; putative; growth factor; PMID 16597617
20. FGF12 (Fibroblast growth factor 12): listed by CellTalkDB, EMBRACE (via LIANA), LIANA consensus, LRdb, NicheNet v1, NicheNet v2, OmniPath ligrecextra, Pavlicev 2017, Ramilowski 2015, iTALK; putative; growth factor; PMID 16597617
21. FGF13 (Fibroblast growth factor 13): listed by CellTalkDB, EMBRACE (via LIANA), LIANA consensus, LRdb, NicheNet v1, NicheNet v2, OmniPath ligrecextra, Pavlicev 2017, Ramilowski 2015, iTALK; putative; growth factor; PMID 16597617
22. FGF14 (Fibroblast growth factor 14): listed by CellTalkDB, EMBRACE (via LIANA), LIANA consensus, LRdb, NicheNet v1, NicheNet v2, OmniPath ligrecextra, Pavlicev 2017, Ramilowski 2015, iTALK; putative; growth factor; PMID 16597617
23. ANOS1 (Anosmin-1): listed by CellTalkDB, Cellinker (via LIANA), ConnectomeDB2025, LIANA consensus, LRdb, NicheNet v2, OmniPath ligrecextra, connectomeDB2020; secreted ligand; PMID 19696444, 20874775, 15548653, 23189990
24. FGF22 (Fibroblast growth factor 22): listed by CellCall (via LIANA), CellTalkDB, ConnectomeDB2025, LIANA consensus, LRdb, NicheNet v1, NicheNet v2, connectomeDB2020; secreted ligand; predicted; PMID 16597617
25. HSPG2 (Basement membrane-specific heparan sulfate proteoglycan core protein): listed by CellTalkDB, Cellinker (via LIANA), LIANA consensus, NicheNet v1, NicheNet v2; predicted; PMID 19591432
26. KL (Klotho): listed by CellPhoneDB (via LIANA), LIANA consensus, NicheNet v1, NicheNet v2, OmniPath ligrecextra; predicted; PMID 29342138, 37286607
27. L1CAM (Neural cell adhesion molecule L1): listed by Cellinker (via LIANA), ConnectomeDB2025, NicheNet v1, NicheNet v2; inferred from the human pair; predicted; PMID 18222703
28. MMP2 (72 kDa type IV collagenase): listed by CellTalkDB, ConnectomeDB2025, LIANA consensus, NicheNet v2; PMID 8692946
29. NECTIN1 (Nectin-1): listed by Cellinker (via LIANA), ConnectomeDB2025, NicheNet v2; inferred from the human pair; PMID 22955284
30. SPARC (SPARC): listed by Cellinker (via LIANA), LIANA consensus, NicheNet v2
31. CDH1 (Cadherin-1): listed by ConnectomeDB2025, NicheNet v1; inferred from the human pair; predicted; PMID 26420260
32. FGFRL1 (Fibroblast growth factor receptor-like 1): listed by Cellinker (via LIANA), NicheNet v2
33. FRS3 (Fibroblast growth factor receptor substrate 3): listed by Cellinker (via LIANA), LIANA consensus
34. KAL1: listed by Ramilowski 2015, iTALK; literature supported; PMID 19696444
35. BMP2 (Bone morphogenetic protein 2): listed by NicheNet v1; predicted
36. BMP4 (Bone morphogenetic protein 4): listed by NicheNet v1; predicted
37. CCN2 (CCN family member 2): listed by ConnectomeDB2025; PMID 21914781
38. DLK1 (Protein delta homolog 1): listed by NicheNet v1; predicted
39. EGFR (Epidermal growth factor receptor): listed by Cellinker (via LIANA)
40. EPHA1 (Ephrin type-A receptor 1): listed by Cellinker (via LIANA)
41. EPHA2 (Ephrin type-A receptor 2): listed by Cellinker (via LIANA)
42. EPHA3 (Ephrin type-A receptor 3): listed by Cellinker (via LIANA)
43. EPHA4 (Ephrin type-A receptor 4): listed by NicheNet v2
44. EPHA5 (Ephrin type-A receptor 5): listed by Cellinker (via LIANA)
45. EPHA7 (Ephrin type-A receptor 7): listed by Cellinker (via LIANA)
46. FAM3B (Protein FAM3B): listed by ConnectomeDB2025; PMID 33975953
47. FGFR2 (Fibroblast growth factor receptor 2): listed by CellPhoneDB (via LIANA)
48. FLRT2 (Leucine-rich repeat transmembrane protein FLRT2): listed by NicheNet v1; predicted
49. FLRT3 (Leucine-rich repeat transmembrane protein FLRT3): listed by NicheNet v1; predicted
50. GREM1 (Gremlin-1): listed by ConnectomeDB2025; PMID 35624341
51. GZMB (Granzyme B): listed by NicheNet v1; predicted
52. IL17RD (Interleukin-17 receptor D): listed by OmniPath ligrecextra; inhibition; PMID 12604616
53. KLB (Beta-klotho): listed by OmniPath ligrecextra; stimulation; PMID 26272615, 29648978, 17623664, 19059246
54. PDGFRA (Platelet-derived growth factor receptor alpha): listed by Cellinker (via LIANA)
55. PF4 (Platelet factor 4): listed by ConnectomeDB2025; inferred from the human pair; PMID 9558385
56. PIK3CB (Phosphatidylinositol 4,5-bisphosphate 3-kinase catalytic subunit beta isoform): listed by NicheNet v1; predicted
57. PTK7 (Inactive tyrosine-protein kinase 7): listed by Cellinker (via LIANA)
58. TNFRSF12A (Tumor necrosis factor receptor superfamily member 12A): listed by Cellinker (via LIANA)
59. TTR (Transthyretin): listed by Qiao 2014